Reaction: Methyl-1,3-diaminopropane + 4-aminobutanal + H2O2 = Methylspermidine + O2 + H2O
Not balanced or not checked.
Compounds:
- Methyl-1,3-diaminopropane (MNXM168343; sabiorkM:22863)
- 4-aminobutanal (MNXM422; chebi:58264), C4H10NO, charge 1, SMILES [NH3+]CCCC=O
- H2O2 (MNXM732620; chebi:16240), H2O2, charge 0, SMILES [H]OO[H]
- Methylspermidine (MNXM168356; sabiorkM:22862), C8H21N3, charge 0, SMILES CNCCCCNCCCN
- O2 (MNXM735438; chebi:15379), O2, charge 0, SMILES O=O
- H2O (WATER; mnx:WATER), H2O, charge 0, SMILES [H]O[H]

The same reaction in each source database:
- SABIO-RK: H2O + O2 + Methylspermidine = H2O2 + 4-Aminobutanal + Methyl-1,3-diaminopropane

Names: polyamine oxidase (propane-1,3-diamine-forming)
EC numbers: 1.5.3.14 (polyamine oxidase (propane-1,3-diamine-forming))
Source identifiers: SABIO-RK 7735
MetaNetX MNXR133438
